MNXR121929: reaction in the MetaNetX namespace

Reaction: acetate + methylguanidine + Acceptor = a reduced two electron carrier + creatinine + H2O
Not balanced or not checked.
Compounds:
- acetate (MNXM26; chebi:30089), C2H3O2, charge -1, SMILES CC(=O)[O-]
- methylguanidine (MNXM4043; chebi:57840), C2H8N3, charge 1, SMILES CNC(N)=[NH2+]
- Acceptor (MNXM8975; keggC:C00028)
- a reduced two electron carrier (MNXM36; metacycM:Donor-H2), H4*, charge 0, SMILES [H][*]([H])([H])[H]
- creatinine (MNXM728946; chebi:16737), C4H7N3O, charge 0, SMILES CN1CC(=O)NC1=N
- H2O (WATER; mnx:WATER), H2O, charge 0, SMILES [H]O[H]

The same reaction in each source database:
- MetaCyc RXN-7261: creatinine + H2O + a reduced two electron carrier => methylguanidinium + acetate + an oxidized electron carrier
- ModelSEED rxn47347: H2O + Creatinine + Donor-H2 = Acetate + Methylguanidine + Acceptor
